Reaction: (S)-cheilanthifoline (MNXM1968) + Reduced flavin (MNXM728242) + O2 (MNXM735438) = (S)-stylopine (MNXM2760) + Flavin (MNXM729101) + 2 H2O (WATER)
Not balanced or not checked.

The same reaction in each source database:
- ModelSEED: O2 + (S)-Cheilanthifoline + Reduced flavin = 2 H2O + H+ + Stylopine + Flavin

Names: (S)-stylopine synthase
EC numbers: 1.14.19.64 ((S)-stylopine synthase)
Source identifiers: ModelSEED rxn47894
MetaNetX MNXR187696
